IKZF3 (Homo sapiens): relations recorded in Comparative Toxicogenomics Database
Gene-to-gene relations here were derived automatically, often by joining two papers through a shared chemical. They need not mean that one gene acts on the other.

IKZF3 has its expression controlled by TGFB1 [PMID 27783946].
IKZF3 is affected by 2,3,7,8-tetrachlorodibenzodioxine [PMID 27783946]; 2-palmitoylglycerol [PMID 37199045]; 5-aza-2'-deoxycytidine [PMID 18206652]; N(alpha)-methyl-L-tryptophan [PMID 31054353]; N-Nitrosopyrrolidine [PMID 32234424]; S-(1,2-dichlorovinyl)-L-cysteine [PMID 35811015]; T-2 toxin [PMID 34581912]; aflatoxin B1 [PMID 32234424]; all-trans-retinoic acid [PMID 33167477]; atrazine [PMID 22378314]; benzo[a]pyrene [PMID 27901495, 32234424]; bis(2-ethylhexyl) phthalate [PMID 31163220]; bisphenol A [PMID 31601247]; copper(II) sulfate [PMID 19549813]; dexamethasone [PMID 29928335]; diuron [PMID 35967413]; fulvestrant [PMID 31601247]; lipopolysaccharide [PMID 35811015]; nickel atom [PMID 24768652]; pomalidomide [PMID 29928335]; sodium arsenite [PMID 29301061, 36209798]; trichostatin A [PMID 18206652]; valproic acid [PMID 29154799].